# Pisatin
KEGG compound C10516
Also called: (+)-Pisatin

Properties
  Formula: C17H14O6
  Exact mass: 314.0790
  Mol weight: 314.29

Reactions
  (+)-6a-Hydroxymaackiain + S-Adenosyl-L-methionine <=> Pisatin + S-Adenosyl-L-homocysteine (R07750, EC 2.1.1.270)

Pathways
  Isoflavonoid biosynthesis (map00943)
  Biosynthesis of phenylpropanoids (map01061)
  Biosynthesis of secondary metabolites (map01110)

Classification
  Lipids > PK  Polyketides > PK12 Flavonoids > PK1207 Pterocarpans
  Phytochemical compounds > Flavonoids > Isoflavonoids > Pterocarpans

Cross-references
  CAS: 469-01-2
  PubChem: 12699
  ChEBI: 67347
  LIPIDMAPS: LMPK12070126
  KNApSAcK: C00000651
  NIKKAJI: J93.187J
